# zinc finger protein 536
KEGG ortholog K27242
Symbol: ZNF536

## Functional classification
  KEGG Orthology (KO) > Brite Hierarchies > Protein families: genetic information processing > Transcription factors
  Transcription factors > Eukaryotic type > Zinc finger > Cys2His2 others

## Genes in model organisms
  Homo sapiens (human): ZNF536
  Mus musculus (house mouse): Zfp536
  Rattus norvegicus (rat): Zfp536
  Danio rerio (zebrafish): znf536

## References
  Sakai T et al. Identification of the DNA binding specificity of the human ZNF219 protein and its function as a transcriptional repressor. DNA Res 10:155-65 (2003) PMID:14621294
  Qin Z et al. ZNF536, a novel zinc finger protein specifically expressed in the brain, negatively regulates neuron differentiation by repressing retinoic acid-induced  gene transcription. Mol Cell Biol 29:3633-43 (2009) doi:10.1128/MCB.00362-09
